MNXR204605: reaction in the MetaNetX namespace

Reaction: PMF [side 1] + Dihydrodigoxin [side 1] = PMF [side 2] + Dihydrodigoxin [side 2]
Mass and charge balanced. Transport between compartments.

The same reaction in each source database:
- VMH DIHYDRO_DIGOXINt2r: h [extracellular] + Dihydrodigoxin [extracellular] => h [cytosol] + Dihydrodigoxin [cytosol]
